Reaction class: C8y-C8y:C1a+*-*+O1a:C8y+N4y-C8y+N4y
KEGG reaction class RC01935 (atom-type changes at the reaction centre, the different atoms and the matched atoms)

Substrate-product pairs
  6,7-Dimethyl-8-(D-ribityl)lumazine / 7-Hydroxy-6-methyl-8-ribityllumazine

Reactions
  6,7-Dimethyl-8-(D-ribityl)lumazine <=> 7-Hydroxy-6-methyl-8-ribityllumazine (R04458)
